Organism: Escherichia coli K-12 MG1655
EC: 4.1.1.-
General function: Involved in catalytic activity
Specific function: (S)-methylmalonyl-CoA = propanoyl-CoA + CO(2)

Reactions:
R-Methylmalonyl-CoA + Hydrogen ion => Propionyl-CoA + Carbon dioxide

Metabolites:
(S)-Methylmalonyl-CoA; Carbon dioxide; Hydrogen ion; Methylmalonyl-CoA; Propionyl-CoA

Gene Ontology:
Function: catalytic activity
Process: metabolic process

References:
PMID 10769118, PMID 9278503, PMID 10769117, PMID 16738553

Protein: Methylmalonyl-CoA decarboxylase (mmcD, b2919, UniProt P52045); also called MMCD, Transcarboxylase